Pathway figure: Quantitative mass spectrometry analysis reveals a panel of nine proteins as diagnostic markers for colon adenocarcinomas
Paper: Quantitative mass spectrometry analysis reveals a panel of nine proteins as diagnostic markers for colon adenocarcinomas. Apurva Atak, et al. Oncotarget. 2018 Mar 2;9(17):13530-13544. PMC5862596, F1
Automatic matches of the figure's words to Homo sapiens gene names (unchecked): GAPDH, HLA-DRB1, FAS, EGFR
Automatic matches of the figure's words to Mus musculus gene names (unchecked): ag, Gapdh, Fasl, Fas, Egfr

Caption: (A) Schematic representation of the iTRAQ labelling strategy and the mass spectrometry based approach used for the identification of proteomic alterations in colon adenocarcinoma tissue lysates. (B) Representative spectra for proteins identified to be altered in colon adenocarcinoma tissue lysates (Decorin spectra was used for representation). Significantly altered proteins identified from iTRAQ based mass spectrometry experiments were subjected to pathway analysis using Database for Annotation, Visualization and Integrated Discovery (DAVID) Functional Annotation Bioinformatics Analysis v6.8, an online tool, which revealed (C) Glycolysis (D) Spliceosome mediated splicing and (E) Proteoglycan mediated signaling to be majorly altered in colon adenocarcinomas.
